Pleiotropic role, functions and targeted therapies of LIF/LIFR axis in cancer: Old spectacles with new insights
The Pleiotropic role, functions and targeted therapies of LIF/LIFR axis in cancer: Old spectacles with new insights. Sushanta Halder, et al. Biochim Biophys Acta Rev Cancer. ;1877(4):188737-188737. PMC9793423, F1

Structure of LIFR and its interaction with LIF ligand. (A) LIFR is composed of 8 different domains, and these domains were sub-classified as the extracellular domain (789 amino acids) containing two cytokine binding module/domain (CBM) separated by Ig-like domains which subsequently trailed by 3 fibronectin type III domains, transmembrane domain (26 amino acids, and intracellular domain (238 amino acids). (B) Snapshot of holo complex and heterodimerization of IL6 family ligands and their interaction with LIFR-gp130 in cancer cells. The IL-6 family of ligands (LIF, oncostatin M (OSM), ciliary neurotrophic growth factor (CNTF), cardiotrophin-1 (CT-1, and cardiotrophin-like cytokine (CLC))) bind to LIFR and subsequently dimerize with co-receptor glycoprotein 130 (gp130) to form tertiary complex and signals through JAK/STAT pathway. Interleukin-like EMT inducer (ILEI) a cytokine from the FAM3 family, also functions as a ligand for LIFR-gp130 heterodimer and mediates intracellular signal through STAT activation.

Text mining of the figure suggests these Homo sapiens genes: CRH, CNTF, CLC, LIF, OSM
